Pathway figure: Striatal insights: a cellular and molecular perspective on repetitive behaviors in pathology
Paper: Striatal insights: a cellular and molecular perspective on repetitive behaviors in pathology. Charlotte Lauren Burton, et al. Front Cell Neurosci. 2024;18:1386715. PMC11004256, F2
Text mining of the figure suggests these Homo sapiens genes: GYPE, GPI, GNPDA1, EEF1A2, SPN, DEAF1, PPP1R9B, PDXP, MBNL1

Caption: Multiscale evidence for striatal circuitry alterations underlying repetitive behaviors. Diseases like (A) Obsessive-Compulsive Disorder, OCD, (B) Autism Spectrum Disorder, ASD, (C) premanifest Huntington’s Disease, (preHD) and (D) Gilles de la Tourette Syndrome, GTS, despite having different etiologies, all share repetitive behaviors as a core symptom in affected patients. Changes at the molecular and cellular level can lead to dysfunctional structural and functional connectivity across the striatal circuitry. (A) In OCD, alterations in the electrophysiological properties of dSPNs, iSPNs and astrocytes, can lead to a direct vs. indirect pathway imbalance. (B) In ASD, complex alterations at the molecular and cellular level, as well as structural and functional connectivity have been associated with the emergence of repetitive behaviors. (C) In premanifest HD, loss of matrix and striosomes cellular identity, as well as altered connectivity between cortical and striatal regions have been reported, at very early stages of the disease. (D) In GTS alterations at the cellular and circuit level lead to a scenario where disinhibition of the direct pathway could be the underlying cause of uncontrollable tics. dSPN, direct spiny projection neuron; iSPN, indirect spiny projection neuron; CIN, Cholinergic interneuron; FSI, Fast spiking interneuron; SNc, Substantia nigra pars compacta; GPe, External globus pallidus; GPi, Internal globus pallidus; STN, Subthalamic nucleus; DMS, Dorsomedial striatum; DLS, Dorsolateral striatum; VS, Ventral striatum.
